Mammalian isoprenoid biosynthetic pathway with associated inhibitors
Recent Advances in the Development of Mammalian Geranylgeranyl Diphosphate Synthase Inhibitors. Staci L. Haney, et al. Molecules. 2017 Jun;22(6):886. PMC5902023, Figure 1

The mammalian isoprenoid biosynthetic pathway with associated inhibitors.

Automatic matches of the figure's words to Homo sapiens gene names (unchecked): FDPS, KLHL27, RHO
